Glycolysis in Corynebacterium urealyticum (strain ATCC 43042 / DSM 7109)

Class: Carbohydrate degradation

Sub-pathway: pyruvate from D-glyceraldehyde 3-phosphate
Step 2 of 5: Phosphoglycerate kinase, gene pgk (cu0992), UniProt B1VDQ4, EC 2.7.2.3
  (2R)-3-phosphoglycerate + ATP = (2R)-3-phospho-glyceroyl phosphate + ADP [RHEA:14801]
  Location: Cytoplasm
  Evidence for the pathway: by sequence model
Step 4 of 5: Enolase, gene eno (cu0589), UniProt B1VFL0, EC 4.2.1.11
  (2R)-2-phosphoglycerate = phosphoenolpyruvate + H2O [RHEA:10164]
  Cofactors: Mg(2+)
  Location: Cytoplasm. Secreted. Cell surface
  Function: Catalyzes the reversible conversion of 2-phosphoglycerate (2-PG) into phosphoenolpyruvate (PEP). It is essential for the degradation of carbohydrates via glycolysis.
  Evidence for the pathway: by sequence model
